LEPR (leptin receptor)
Signalling relations curated in SPIKE. Organism: Homo sapiens.

- Downstream: LEPR activates (+) JAK2 by physical interaction [Murray 2007, PMID 17312100]
- Interacts with: UBC (IP) [PMID 16482222]; PIN1 (IP) [PMID 16169070, 16713569]; INSL3 (Y2H) [PMID 17145710]; PTPRC [PMID 19167335]; PTPRJ [PMID 19167335]; GRB2 [PMID 17474147]; JAK2 (Y2H) [PMID 17145710]